Relations between molecules in a Homo sapiens pathway from PANTHER.
The pairs below are inferred automatically from reactions and complexes. Any citations are for those, not for the pair itself.

- CYP19A1 catalyses a step that precedes the step catalysed by HSD17B1 [PMID 2171939, 4370479, 8076586, 9435150, 12568797, 12697717 and 9 more]; HSD17B2 [PMID 4370479, 9435150, 11940569, 12568797, 16024248, 16030167 and 5 more]; HSD17B3 [PMID 4370479]; HSD17B6; HSD17B7 [PMID 4370479, 9435150, 12568797, 12829805, 16024248, 16030167 and 5 more].
- HSD17B1 catalyses a step that precedes the step catalysed by CYP19A1 [PMID 9435150, 16024248, 16030167, 16054388, 16397352, 16569475 and 3 more]; HSD17B2, HSD17B7 [PMID 16054388, 18855374]; HSD17B3, HSD17B6.
- HSD17B2 catalyses a step that precedes the step catalysed by CYP19A1 [PMID 4370479, 9435150, 11940569, 12568797, 12628686, 16024248 and 12 more]; HSD17B1, HSD17B7 [PMID 16054388, 18855374]; HSD17B3 [PMID 16054388, 17071532, 17158782]; HSD17B6.
- HSD17B3 catalyses a step that precedes the step catalysed by CYP19A1 [PMID 2171939, 2197970, 4370479, 8075637, 8076586, 8547185 and 8 more]; HSD17B1, HSD17B6, HSD17B7; HSD17B2 [PMID 16054388, 17071532, 17158782].
- HSD17B6 catalyses a step that precedes the step catalysed by CYP19A1 [PMID 4370479]; HSD17B1, HSD17B2, HSD17B3, HSD17B7.
- HSD17B7 catalyses a step that precedes the step catalysed by CYP19A1 [PMID 9435150, 16024248, 16030167, 16054388, 16569475, 21259292 and 2 more]; HSD17B1 [PMID 16054388, 18855374]; HSD17B2 [PMID 16054388]; HSD17B3, HSD17B6.
- LIPA catalyses a step that precedes the step catalysed by SOAT1, SOAT2.
- Each of SOAT1, SOAT2 catalyses a step that precedes the step catalysed by LIPA.
- cholesterol is consumed under control of SOAT1 [PMID 8049197, 8407899, 9020103, 9756920, 9857049, 10438503 and 4 more]; SOAT2 [PMID 8049197, 8407899, 9756920, 10438503, 11584272, 19141679 and 1 more].
- 17beta-estradiol is consumed under control of HSD17B1 [PMID 12697717, 12943747, 16054388, 19027824]; HSD17B2 [PMID 8099587, 9783542, 11940569, 16054388, 17067289, 22792371 and 1 more]; HSD17B3, HSD17B6; HSD17B7 [PMID 16054388].
- cholesteryl ester is consumed under control of LIPA [PMID 1718995, 8112342, 8146180, 9705237, 25699256].
- estrone is consumed under control of HSD17B1 [PMID 12943747, 16054388, 18855374, 21232530]; HSD17B2 [PMID 8099587, 16054388]; HSD17B3, HSD17B6; HSD17B7 [PMID 12732193, 12829805, 16054388].
- testosterone is consumed under control of CYP19A1 [PMID 2171939, 4370479, 8076586, 11751016, 16030167, 16054388 and 1 more].
- acyl-CoA is consumed under control of SOAT1, SOAT2 [PMID 8049197, 8407899, 9756920, 10438503, 11584272, 19141679 and 1 more].
- 16alpha-hydroxyestrone is consumed under control of HSD17B1, HSD17B2, HSD17B3, HSD17B6, HSD17B7.
- cholesterol is used to produce (22R)-22-hydroxycholesterol, coenzyme A; cholesteryl ester [PMID 4335615, 4340992, 8049197, 8407899, 9756920, 9829992 and 7 more].
- 17beta-estradiol is used to produce estrone [PMID 8099587, 9783542, 12697717, 12943747, 17067289, 19027824 and 3 more].
- pregnenolone is used to produce progesterone [PMID 16023337].
- cholesteryl ester is used to produce cholesterol [PMID 2066663, 2318975, 7240206, 7350913, 11514232, 15265857 and 6 more]; fatty acid.
- progesterone is used to produce pregnenolone; 17alpha-hydroxyprogesterone [PMID 7893148, 10406467].
- estrone is used to produce 17beta-estradiol [PMID 8099587, 12732193, 12943747, 19027824]; 16alpha-hydroxyestrone [PMID 10337002, 12038704].
- acyl-CoA is used to produce coenzyme A; cholesteryl ester [PMID 8049197, 8407899, 9756920, 10438503, 11584272, 19141679 and 1 more].
- 16alpha-hydroxyestrone is used to produce estriol.
- CYP19A1 controls production of 17beta-estradiol [PMID 2171939, 4370479, 8076586, 9435150, 16024248, 16030167 and 6 more]; estrone [PMID 2171939, 4370479, 8076586, 12568797, 16030167, 16054388]; 16alpha-hydroxyestrone.
- HSD17B1 controls production of 17beta-estradiol [PMID 12943747, 16054388, 18855374]; estrone [PMID 12697717, 12943747, 16054388, 19027824]; estriol.
- HSD17B2 controls production of 17beta-estradiol [PMID 8099587, 16054388]; estrone [PMID 8099587, 9783542, 11940569, 16054388, 17067289, 18855374 and 2 more]; estriol.
- Each of HSD17B3, HSD17B6 controls production of 17beta-estradiol, estriol, estrone.
- HSD17B7 controls production of 17beta-estradiol [PMID 12732193, 12829805, 16054388]; estrone [PMID 16054388]; estriol.
- LIPA controls production of cholesterol; fatty acid [PMID 1718995, 8112342, 8146180, 9705237, 25699256].
- SOAT1 controls production of coenzyme A; cholesteryl ester [PMID 8049197, 8407899, 9756920, 10438503, 11584272, 15850387 and 2 more].
- SOAT2 controls production of coenzyme A; cholesteryl ester [PMID 8049197, 8407899, 9756920, 10438503, 11584272, 19141679 and 1 more].
- cholesterol reacts with acyl-CoA [PMID 8049197, 8407899, 9756920, 10438503, 11584272, 19141679 and 1 more].

Genes (9): CYP19A1, HSD17B1, HSD17B2, HSD17B3, HSD17B6, HSD17B7, LIPA, SOAT1, SOAT2
Small molecules (14): (22R)-22-hydroxycholesterol; 16alpha-hydroxyestrone; 17alpha-hydroxyprogesterone; 17beta-estradiol; acyl-CoA; cholesterol; cholesteryl ester; coenzyme A; estriol; estrone; fatty acid; pregnenolone; progesterone; testosterone

Pathway: Androgen/estrogene/progesterone biosynthesis